Organism: Actinobacillus pleuropneumoniae serotype 5b (strain L20)

Sub-pathway: dimethylallyl diphosphate from (2E)-4-hydroxy-3-methylbutenyl diphosphate
Step 1 of 1: 4-hydroxy-3-methylbut-2-enyl diphosphate reductase, gene ispH (APL_1520), UniProt A3N2G8, EC 1.17.7.4
  isopentenyl diphosphate + 2 oxidized [2Fe-2S]-[ferredoxin] + H2O = (2E)-4-hydroxy-3-methylbut-2-enyl diphosphate + 2 reduced [2Fe-2S]-[ferredoxin] + 2 H(+) [RHEA:24488]
  dimethylallyl diphosphate + 2 oxidized [2Fe-2S]-[ferredoxin] + H2O = (2E)-4-hydroxy-3-methylbut-2-enyl diphosphate + 2 reduced [2Fe-2S]-[ferredoxin] + 2 H(+) [RHEA:24825]
  Cofactors: [4Fe-4S] cluster
  Function: Catalyzes the conversion of 1-hydroxy-2-methyl-2-(E)-butenyl 4-diphosphate (HMBPP) into a mixture of isopentenyl diphosphate (IPP) and dimethylallyl diphosphate (DMAPP). Acts in the terminal step of the DOXP/MEP pathway for isoprenoid precursor biosynthesis.
  Evidence for the pathway: by sequence model

Pathway: dimethylallyl diphosphate biosynthesis (isoprenoid biosynthesis) in Actinobacillus pleuropneumoniae serotype 5b (strain L20).
